Scheme of Carotenoid Biosynthetic Pathway in P
Zeaxanthin Binds to Light-Harvesting Complex Stress-Related Protein to Enhance Nonphotochemical Quenching in Physcomitrella patens. Alberta Pinnola, et al. Plant Cell. 2013 Sep;25(9):3519-3534. PMC3809547, F1

Scheme of Carotenoid Biosynthetic Pathway in P. patens.The genes identified in this study, lycopene b-cyclase (LCYB), lycopene ε-cyclase (LCYE), β-hydroxylase (CYP97A3. CHY), ε-hydroxylase (CYP97C1), ZEP, VDE, and the putative NSY, are indicated. The reaction of neoxanthin synthase is indicated by a question mark (NSY1?; NSY2?) because its catalytic activity has not yet been verified in vitro (). Unknown genes could participate to β-hydroxylase activity and are here indicated by two question marks (??). The dashed box includes the xanthophyll cycle.
